Ortholog: integrator complex subunit 11
KEGG ortholog K13148
Symbol: CPSF3L, INTS11
EC: 3.1.27.-

Diseases:
- Neurodevelopmental disorder with structural brain abnormalities (H02470)

Functional classification:
- KEGG Orthology (KO) > Brite Hierarchies > Protein families: genetic information processing > Spliceosome
- Spliceosome > Other splicing related proteins > Proteins involved in snRNP biogenesis > Integrator complex

Genes in model organisms:
- Homo sapiens (human): INTS11
- Mus musculus (house mouse): Ints11
- Drosophila melanogaster (fruit fly): IntS11
- Caenorhabditis elegans (nematode): ints-11
- Arabidopsis thaliana (thale cress): CPSF73-II
- Rattus norvegicus (rat): Ints11
- Danio rerio (zebrafish): ints11
- Oryza sativa japonica (Japanese rice): 4346985

References:
- Baillat D et al. Integrator, a multiprotein mediator of small nuclear RNA processing, associates with the C-terminal repeat of RNA polymerase II. Cell 123:265-76 (2005) doi:10.1016/j.cell.2005.08.019
